Relations of Homo sapiens CCR2 in Comparative Toxicogenomics Database, through Pathway Commons
This database curates links between chemicals and genes. Its gene-to-gene pairs are inferred by rule, often only because both genes are linked to the same chemical, so the cited papers may not show a direct effect.

CCR2 changes the state of CCL2 [PMID 26163174].
CCR2 has its expression controlled by CCL2; IFNG; KLF7 [PMID 37734194]; NLRP10 [PMID 29501574]; PPARG [PMID 15781755].
CCR2 is affected by 1,3-benzothiazole-2-thiol [PMID 20713136]; 1,4-phenylenediamine [PMID 19371601]; 1-O-palmitoyl-2-O-(5-oxovaleryl)-sn-glycero-3-phosphocholine [PMID 16386258]; 1-chloro-2,4-dinitrobenzene [PMID 17374397, 19371601, 19647056, 20713136]; 1-fluoro-2,4-dinitrobenzene [PMID 21362464]; 2,2',4,4'-Tetrabromodiphenyl ether [PMID 23146750]; 2,3,7,8-tetrachlorodibenzodioxine [PMID 21685244]; 3-chlorophenol [PMID 18486366]; 4-(ethoxymethylene)-2-phenyloxazol-5-one [PMID 17374397]; 5-aza-2'-deoxycytidine [PMID 21856257]; 9-cis-retinoic acid [PMID 16712875]; Aflatoxin B2 alpha [PMID 30157460]; Arsenic [PMID 19654921, 19962721, 24675094, 25304211]; GW 9662 [PMID 15781755]; LY294002 [PMID 26163174]; Mercury [PMID 16823088]; N,N,N',N'-tetrakis(2-pyridylmethyl)ethylenediamine [PMID 12756304, 19013360]; PCB138 [PMID 21703328]; Platelet Activating Factor [PMID 16386258]; Resveratrol [PMID 17499741]; S-(1,2-dichlorovinyl)-L-cysteine [PMID 35811015]; SB 203580 [PMID 26163174]; SB-202190 [PMID 16712875]; U0126 [PMID 26163174]; acetaldehyde [PMID 19036374].
CCR2 is affected by aflatoxin B1 [PMID 27153756]; all-trans-retinoic acid [PMID 19828696]; ammonium hexachloroplatinate [PMID 19371601]; anthra[1,9-cd]pyrazol-6(2H)-one [PMID 26163174]; asbestos [PMID 17297452]; benzo[a]pyrene [PMID 27901495]; bis(2-ethylhexyl) phthalate [PMID 28085963, 37734194]; chenodeoxycholic acid [PMID 32152650]; cisplatin [PMID 27594783]; crocidolite asbestos [PMID 24160326]; cyclosporin A [PMID 20106945, 32152650]; deoxycholic acid [PMID 32152650]; disulfiram [PMID 32712770]; diuron [PMID 35967413]; ethanol [PMID 26014148, 27984176]; ethyl methanesulfonate [PMID 23649840]; eugenol [PMID 17374397]; fluoride salt [PMID 19962721]; glycochenodeoxycholic acid [PMID 32152650]; glycocholic acid [PMID 32152650]; glycodeoxycholic acid [PMID 32152650]; lipopolysaccharide [PMID 35811015, 35953652]; methotrexate [PMID 24449571]; methyl methanesulfonate [PMID 23649840]; mevalonic acid [PMID 16321392].
CCR2 is affected by nefazodone [PMID 32152650]; nickel atom [PMID 14575637, 23195993, 24768652, 25583101]; nickel sulfate [PMID 17374397]; paracetamol [PMID 22575169, 26690555, 36928416]; pentachlorophenol [PMID 35550411]; piperidines [PMID 10770925]; proanthocyanidin [PMID 12462994]; protein kinase inhibitor [PMID 28003376]; rotenone [PMID 29331484]; sevoflurane [PMID 35953652]; silicon dioxide [PMID 21602193, 26163174, 29341224]; simvastatin [PMID 15781755, 16321392, 16414398, 16781696, 17449418]; sodium chlorate [PMID 23408426]; sulforaphane [PMID 26833863]; thiram [PMID 19371601]; trichostatin A [PMID 14575637]; triclosan [PMID 34681664]; zinc sulfate [PMID 12756304, 32712770]; ziram [PMID 32712770].
CCR2 is in a complex with CCL2.